MIBiG BGC0001098: iturin

Organism: Bacillus subtilis (NCBI taxon 1423)
Biosynthetic class: NRPS, Type I; PKS
Locus: AB050629.1
Annotation: completeness unknown, quality questionable.

Compounds
iturin: C48H74N12O14, 1042.5447 Da; SMILES CCCCCCCCCCCC1CC(=O)NC(C(=O)NC(C(=O)NC(C(=O)NC(C(=O)N2CCCC2C(=O)NC(C(=O)NC(C(=O)N1)CO)CC(=O)N)CCC(=O)N)CC(=O)N)CC3=CC=C(C=C3)O)CC(=O)N; bioactivity: antifungal; database ids pubchem:158570

Genes, in cluster order
yxjC (BAB69693.1; 388 aa, + strand)
yxjD (BAB69694.1; 233 aa, + strand)
yxjE (BAB69695.1; 220 aa, + strand)
yxjF (BAB69696.1; 261 aa, + strand). predicted role: biosynthetic, additional; domain order PKS_KR
ituD (BAB69697.1; 400 aa, + strand): putative malonyl-CoA transacylase. predicted role: biosynthetic; domain order PKS_AT
ituA (BAB69698.1; 3982 aa, + strand): iturin A synthetase A. predicted role: biosynthetic; domain order CAL_domain - PCP - PKS_KS(Trans-AT-KS) - Trans-AT_docking - PP-binding - Aminotran_3 - Condensation_LCL - PCP - Condensation_LCL - AMP-binding - PCP - Condensation_LCL
ituB (BAB69699.1; 5362 aa, + strand): iturin A synthetase B. predicted role: biosynthetic; domain order AMP-binding - PCP - Epimerization - TIGR01720 - Condensation_DCL - AMP-binding - PCP - Epimerization - TIGR01720 - Condensation_DCL - AMP-binding - PCP - Condensation_LCL - AMP-binding - PCP - Condensation_LCL
ituC (BAB69700.1; 2618 aa, + strand): iturin A synthetase C. predicted role: biosynthetic; domain order AMP-binding - PCP - Epimerization - TIGR01720 - Condensation_DCL - AMP-binding - PCP - Thioesterase
xynD (BAB69701.1; 38 aa, + strand)

Assembly line
Modules named Unk have no recorded position, so they may be out of order or listed twice.
Module Unk01 on ituA (NRPS type1): adenylation selecting asparagine
Module Unk02 on ituB (NRPS type1): adenylation selecting tyrosine
Module Unk03 on ituB (NRPS type1): adenylation selecting asparagine
Module Unk04 on ituB (NRPS type1): adenylation selecting glutamine
Module Unk05 on ituB (NRPS type1): adenylation selecting proline
Module Unk06 on ituC (NRPS type1): adenylation selecting asparagine
Module Unk07 on ituC (NRPS type1): adenylation selecting serine

References: PMID 11591669